KH domain-containing, RNA-binding, signal transduction-associated protein 3
KEGG ortholog K14942
Symbol: KHDRBS3, SLM2

[Functional classification]
- KEGG Orthology (KO) > Brite Hierarchies > Protein families: genetic information processing > Spliceosome
- Spliceosome > Other splicing related proteins > Spliceosome associated proteins (SAPs) > RNA binding proteins (RBPs)

[Genes in model organisms]
- Homo sapiens (human): KHDRBS3
- Mus musculus (house mouse): Khdrbs3
- Drosophila melanogaster (fruit fly): qkr58E-3, qkr58E-1, nsr, CG3927, CG4021, qkr54B
- Rattus norvegicus (rat): Khdrbs3
- Danio rerio (zebrafish): khdrbs3

[References]
- Venables JP et al. SIAH1 targets the alternative splicing factor T-STAR for degradation by the proteasome. Hum Mol Genet 13:1525-34 (2004) doi:10.1093/hmg/ddh165
- Lee J and Burr JG. Salpalpha and Salpbeta, growth-arresting homologs of Sam68. Gene 240:133-47 (1999) doi:10.1016/S0378-1119(99)00421-7
